Organism: Escherichia coli (strain 55989 / EAEC)

Sub-pathway: glycine from L-serine
Step 1 of 1: Serine hydroxymethyltransferase, gene glyA (EC55989_2837), UniProt B7LDE3, EC 2.1.2.1
  (6R)-5,10-methylene-5,6,7,8-tetrahydrofolate + glycine + H2O = (6S)-5,6,7,8-tetrahydrofolate + L-serine [RHEA:15481]
  Cofactors: pyridoxal 5'-phosphate
  Location: Cytoplasm
  Evidence for the pathway: by sequence model

Pathway: glycine biosynthesis (amino-acid biosynthesis) in Escherichia coli (strain 55989 / EAEC).
